TXN (Homo sapiens): relations recorded in Comparative Toxicogenomics Database
Pathway Commons computed the links between genes from records about chemicals. Many just mean that two genes share a chemical or a treatment in the cited papers.

TXN catalyses a step that precedes the step catalysed by IL1B [PMID 17654042, 20812253].
TXN changes the state of AKT1 [PMID 16298680]; ATP5PF [PMID 15949477, 17654042, 20812253]; BCL2 [PMID 17136320, 17654042, 20812253]; BID [PMID 17654042, 19464277, 20812253, 23660334]; CASP12 [PMID 24140863]; CASP3 [PMID 17654042, 19464277, 20812253, 23660334, 26884717, 36812960]; EP300 [PMID 24632381, 29751399]; IL2 [PMID 17654042, 20812253, 22429591]; LYZ [PMID 28625800, 29751399]; MAPK1 [PMID 20812253]; MAPK3 [PMID 20812253]; MAPK8 [PMID 20812253]; MAPK9 [PMID 20812253]; MMP2 [PMID 11929863, 17561096, 17654042, 20812253]; NFE2L2 [PMID 24632381, 29751399]; PARP1 [PMID 17654042, 20812253, 24100277]; PRNP [PMID 17654042, 19697239, 20812253]; PTEN [PMID 15313215]; PTK2 [PMID 16124896, 17654042, 17888894, 19464277, 20812253, 22440610 and 3 more]; TP53 [PMID 17136320, 17654042, 20812253, 22886373].
TXN controls consumption of ethanol [PMID 17654042].
TXN controls expression of AHR [PMID 11462148]; AKT1 [PMID 17654042]; BAX [PMID 32203791, 36812960]; BCL2 [PMID 36812960]; CASP12 [PMID 32203791]; CASP3 [PMID 32203791, 36812960]; DDIT3 [PMID 24140863, 32203791]; ERN1 [PMID 24140863]; HSPA5 [PMID 24140863, 32203791]; ICAM1 [PMID 20812253]; TH [PMID 24140863]; TRAF2 [PMID 24140863]; TXNIP [PMID 30396169].
TXN controls production of reactive oxygen species [PMID 17654042, 20812253].
TXN has its expression controlled by INS [PMID 28628672]; KEAP1 [PMID 19123792]; MYC [PMID 16099847]; NOG [PMID 27188386]; NOTCH1 [PMID 30394310]; NQO1 [PMID 17724089].
TXN has its state changed by ABCB1 [PMID 18321861, 32946573]; AGL [PMID 24700805, 24802182]; AHR [PMID 8738555, 24802182]; ALAD [PMID 18321861, 25728017]; AQP7 [PMID 11972053, 32406909]; AQP9 [PMID 11972053, 19341753, 32406909]; AS3MT [PMID 28537708, 32406909]; CTSL [PMID 23968587, 32406909]; DEK [PMID 24802182, 28558019]; ESR1 [PMID 24802182, 31520823]; FAM66C [PMID 24802182, 34418280]; FGF21 [PMID 15902306, 24802182]; G3BP1 [PMID 24802182, 35945655]; GCLC [PMID 18321861, 19515364]; GCLM [PMID 18321861, 18560528, 21925580]; GSS [PMID 18321861, 21967774]; GSTA1 [PMID 18321861, 19515364]; GSTM1 [PMID 18321861, 19515364, 25728017]; GSTO1 [PMID 16930657, 32406909]; GSTP1 [PMID 18321861, 18560528, 19515364, 21967774]; GSTT1 [PMID 18321861, 19515364, 21967774]; HNF1B [PMID 24802182, 32623698]; HRAS [PMID 14971653, 19703554]; IGF1 [PMID 24802182, 29330302]; INS [PMID 3511099, 7956951, 8725009, 8895337, 9589670, 11162573 and 20 more].
TXN has its state changed by KCND2 [PMID 24802182, 34418280]; LPL [PMID 20628023, 24802182]; MIR23B [PMID 24802182, 34418280]; MT1A [PMID 18321861, 19515364, 22233731]; MT1M [PMID 18321861, 22233731]; MT2A [PMID 18321861, 22233731]; MT4 [PMID 18321861, 19515364]; NAT2 [PMID 24802182]; NR0B2 [PMID 22062806, 24802182]; NR1I2 [PMID 24204015, 24802182, 26616219]; NUPR1 [PMID 16822955, 24802182]; OGA; PKM [PMID 22574221, 24802182]; PNP [PMID 12928150, 19248796, 32406909]; PON2 [PMID 16185677, 24802182]; PPARA [PMID 20404010, 24802182]; PPARG [PMID 24802182, 32623698]; RBP4 [PMID 24802182, 31228551]; RETN [PMID 14671216, 24802182]; RNASEL [PMID 24651439, 24802182]; SELENOP [PMID 18321861, 21967774]; SGK2 [PMID 24204015, 24802182]; SLC11A2 [PMID 18321861, 25772431]; SLC22A8 [PMID 18321861, 32946573]; SLC2A1 [PMID 21265952, 23615963, 24802182].
TXN has its state changed by SLC3A2 [PMID 18321861, 28786956]; SLC5A1 [PMID 23927891, 24802182]; SLCO1B1 [PMID 16479312, 32406909]; TNF [PMID 7956951, 8974401, 9564042, 9774977, 20943792, 24802182]; VDR [PMID 18321861, 25728017]; YWHAZ [PMID 24802182, 35945655].
TXN is affected by (-)-epigallocatechin 3-gallate [PMID 20706672, 25585349]; (-)-quinic acid [PMID 21751221]; 1,1'-azobis(N,N-dimethylformamide) [PMID 26975474]; 1-chloro-2,4-dinitrobenzene [PMID 16099847, 26975474]; 1-methyl-4-phenyl-1,2,3,6-tetrahydropyridine [PMID 24140863]; 17beta-estradiol [PMID 20823114]; 2-palmitoylglycerol [PMID 37199045]; 3-isobutyl-1-methyl-7H-xanthine [PMID 28628672]; 4-hydroxynon-2-enal [PMID 17982132]; 4-methylaminophenol [PMID 20491607]; 4-methylumbelliferyl acetate [PMID 24103856]; 7,8-diacetoxy-4-methylcoumarin [PMID 24103856]; ATP [PMID 22129738]; Arsenic Trioxide [PMID 17640917, 25258189, 25873331, 26975474, 31442540]; CD437 [PMID 12958071]; Glucose [PMID 24802182]; LY294002 [PMID 20812253]; Mercury; N-acetyl-L-cysteine [PMID 17959236, 18023956]; N-acetylsphingosine [PMID 18270325]; N-methyl-4-phenylpyridinium [PMID 24140863, 34732784]; Nonidet P-40 [PMID 26552463]; Osajin [PMID 20706672]; Pomiferin [PMID 20706672]; Resveratrol [PMID 16198371, 20706672].
TXN is affected by Rosavin [PMID 20706672]; Selegiline [PMID 16099847]; TCEP [PMID 19135121, 19703554]; Triptolide [PMID 30394310]; U0126 [PMID 20812253]; acrolein [PMID 15388247, 17982132, 18023956, 19135121]; aflatoxin B1 [PMID 20106945, 27153756]; all-trans-retinoic acid [PMID 21934132]; antimonite [PMID 32076005]; arsenite(3-) [PMID 32076005, 32406909]; asbestos [PMID 27032653]; atenolol [PMID 19915711]; auranofin [PMID 26975474]; benzo[a]pyrene [PMID 21632981, 26001963, 31255691, 32890658]; benzo[a]pyrene diol epoxide I [PMID 19150397]; benzo[d]isothiazol-3-one [PMID 20491607]; benzoic acid [PMID 20491607]; benzyl cinnamate [PMID 20491607]; bisphenol A [PMID 20678512, 25181051, 27117342, 28628672, 30903817, 35830335]; brilliant green [PMID 21215310]; bucladesine [PMID 20823114]; cadmium atom [PMID 16440303]; cadmium dichloride [PMID 16337887, 16440303, 16624402, 18261755, 22961094, 25596134 and 1 more]; calycosin-7-O-beta-D-glucoside [PMID 36812960]; cannabidiol [PMID 31518892].
TXN is affected by cerium trichloride [PMID 28954213]; chenodeoxycholic acid [PMID 17724089]; chloroacetaldehyde [PMID 25596134]; chlorogenic acid [PMID 20706672]; chromium(6+) [PMID 19703554, 21237240]; cidofovir anhydrous [PMID 25596134]; cisplatin [PMID 25450742, 25596134, 27392435, 30396169]; clodronic acid [PMID 25596134]; copper(II) chloride [PMID 17211630]; copper(II) sulfate [PMID 19549813]; crocidolite asbestos [PMID 24885895]; cyclosporin A [PMID 20106945, 25596134]; cytochalasin D [PMID 22961094]; dexamethasone [PMID 28628672]; diallyl trisulfide [PMID 28574600, 30396169]; dibenzo[a,l]pyrene [PMID 31255691]; diclofenac [PMID 19022234]; dicrotophos [PMID 28302478]; diethyl maleate [PMID 15388247]; dimethylarsinic acid [PMID 23192986]; dioxygen [PMID 25596134]; diphenylcyclopropenone [PMID 20491607]; disodium selenite [PMID 28757135]; dorsomorphin [PMID 27188386]; doxorubicin [PMID 29803840].
TXN is affected by enzyme inhibitor [PMID 23301498]; flame retardant [PMID 19858236, 30133003]; fluorescein 5-isothiocyanate [PMID 20491607]; formaldehyde [PMID 20491607]; gamma-linolenic acid [PMID 20664735]; genistein [PMID 20706672]; hydrogen peroxide [PMID 21751221, 26975474]; hydroquinone [PMID 15452088]; hydroxycitronellal [PMID 20491607]; ifosfamide [PMID 25596134]; imidazopyrazole [PMID 30388846]; indole-3-methanol [PMID 29992829]; indometacin [PMID 28628672]; isobutanol [PMID 29432896]; ivermectin [PMID 32959892]; linalool [PMID 20491607]; lipopolysaccharide [PMID 17959236]; lithocholic acid [PMID 17724089]; manumycin A [PMID 19409983]; mechlorethamine [PMID 26451472]; medroxyprogesterone acetate [PMID 20823114]; mercury dichloride [PMID 16337887, 17959236, 18321861]; methyl non-2-ynoate [PMID 20491607]; methylarsonic acid [PMID 23192986]; methylmercury chloride [PMID 23458150, 28001369, 31310794, 34954246].
TXN is affected by methylmercury compound [PMID 18321861]; microcystin RR [PMID 19111056]; obeticholic acid [PMID 27939613]; okadaic acid [PMID 19397276]; ouabain [PMID 17268060]; oxaliplatin [PMID 36812960]; paracetamol [PMID 17522070, 22230336, 26690555, 31059760]; perillyl aldehyde [PMID 19123792]; phenethyl isothiocyanate [PMID 20442190]; phenylmercury acetate [PMID 26272509, 27188386]; phorbol 13-acetate 12-myristate [PMID 24632381]; puerarin [PMID 20706672]; ribavirin [PMID 16198661]; ribonucleotide; salicylic acid [PMID 20491607]; sodium arsenite [PMID 12076508, 16337887, 21281968, 23192986, 25873331, 28229933 and 3 more]; sodium chromate [PMID 18328613, 19135121]; sodium dodecyl sulfate [PMID 20491607]; sodium selenide [PMID 17959236]; succimer [PMID 26378955]; sulforaphane [PMID 19123792, 20442190, 25683455, 31838189, 32387680]; sunitinib [PMID 31533062]; teprenone [PMID 34732784]; troglitazone [PMID 19022234]; tunicamycin [PMID 22378314].
TXN is affected by vorinostat [PMID 17593366, 20543569].
TXN is in a complex with G3BP1; MAP3K5; NFE2L2; PTEN; TXNIP.